Reaction: (2E)-geranyl diphosphate (MNXM100) + 4-hydroxybenzoate (MNXM164) = diphosphate (MNXM11) + 3-geranyl-4-hydroxybenzoate (MNXM3841)
Mass and charge balanced.
Compounds:
- (2E)-geranyl diphosphate (MNXM100; chebi:58057), C10H17O7P2, charge -3, SMILES CC(C)=CCC/C(C)=C/COP(=O)([O-])OP(=O)([O-])[O-]
- 4-hydroxybenzoate (MNXM164; chebi:17879), C7H5O3, charge -1, SMILES O=C([O-])C1=CC=C(O)C=C1
- diphosphate (MNXM11; chebi:33019), HO7P2, charge -3, SMILES [H]OP(=O)([O-])OP(=O)([O-])[O-]
- 3-geranyl-4-hydroxybenzoate (MNXM3841; chebi:60878), C17H21O3, charge -1, SMILES CC(C)=CCC/C(C)=C/CC1=C(O)C=CC(C(=O)[O-])=C1

The same reaction in each source database:
- KEGG: 4-Hydroxybenzoate + Geranyl diphosphate <=> Geranyl-hydroxybenzoate + Diphosphate
- MetaCyc: geranyl diphosphate + 4-hydroxybenzoate => 3-geranyl-4-hydroxybenzoate + diphosphate
- Rhea: 4-hydroxybenzoate + (2E)-geranyl diphosphate = 3-geranyl-4-hydroxybenzoate + diphosphate
- SABIO-RK: 4-Hydroxybenzoate + Geranyl diphosphate = Diphosphate + 3-Geranyl-4-hydroxybenzoate
- ModelSEED: 4-Hydroxybenzoate + Polyprenyl diphosphate = PPi + H+ + 4-Hydroxy-3-polyprenylbenzoate
- ModelSEED: 4-Hydroxybenzoate + Geranyldiphosphate = PPi + H+ + Geranyl-hydroxybenzoate

Names: geranyl-diphosphate:4-hydroxybenzoate geranyltransferase; Polyisopentenylpyrolinate:4-hydroxybenzoate nonaprenyltransferase; R05000; 4-hydroxybenzoate geranyltransferase; 4HB geranyltransferase; 4HB:geranyltransferase; PGT1; PGT2; PHB geranyltransferase; R09040; geranyl diphosphate:4-hydroxybenzoate geranyltransferase; geranyl-diphosphate:4-hydroxybenzoate 3-geranyltransferase; p-hydroxybenzoate geranyltransferase; RXN-8920.v; 4-hydroxybenzoate polyprenyltransferase
EC numbers: 2.5.1.-; 2.5.1.39 (4-hydroxybenzoate polyprenyltransferase); 2.5.1.93 (4-hydroxybenzoate geranyltransferase)
Source identifiers: KEGG R09040, MetaCyc RXN-8920, Rhea 27854, SABIO-RK 15707, ModelSEED rxn11643, ModelSEED rxn15910, ModelSEED rxn25233
MetaNetX MNXR112492
